p27-Cell cycle G1/S
KEGG network element N00091, Homo sapiens
Type: Reference

[Definition]
(SCF+SKP2) -| CDKN1B -| ((CCNA,CCNE)+CDK2) -> RB1 // E2F

[Steps]
1) (SCF+SKP2) (SKP1+CUL1+RBX1+SKP2) inhibits CDKN1B.
2) CDKN1B inhibits ((CCNA,CCNE)+CDK2) ((CCNA2, CCNA1, CCNE1, CCNE2)+CDK2).
3) ((CCNA,CCNE)+CDK2) acts upstream of RB1.
4) RB1 has lost its interaction with E2F (E2F1, E2F2, E2F3).

[Genes]
SKP1; S-phase kinase associated protein 1 (GeneID 6500)
CUL1; cullin 1 (GeneID 8454)
RBX1; ring-box 1 (GeneID 9978)
SKP2; S-phase kinase associated protein 2 (GeneID 6502)
CDKN1B; cyclin dependent kinase inhibitor 1B (GeneID 1027)
CCNA2; cyclin A2 (GeneID 890)
CCNA1; cyclin A1 (GeneID 8900)
CCNE1; cyclin E1 (GeneID 898)
CCNE2; cyclin E2 (GeneID 9134)
CDK2; cyclin dependent kinase 2 (GeneID 1017)
RB1; RB transcriptional corepressor 1 (GeneID 5925)
E2F1; E2F transcription factor 1 (GeneID 1869)
E2F2; E2F transcription factor 2 (GeneID 1870)
E2F3; E2F transcription factor 3 (GeneID 1871)

[Network maps]
Gastric cancer (nt06261)
Small cell lung cancer (nt06267)
Prostate cancer (nt06272)
Cell cycle (cancer) (nt06230)
Epstein-Barr virus (EBV) (nt06165)
Human papillomavirus (HPV) (nt06166)

[Pathways]
Cell cycle (hsa04110)

[References]
Wang IC et al. Forkhead box M1 regulates the transcriptional network of genes essential for mitotic progression and genes encoding the SCF (Skp2-Cks1) ubiquitin ligase. Mol Cell Biol 25:10875-94 (2005) doi:10.1128/MCB.25.24.10875-10894.2005
Penin RM et al. Over-expression of p45(SKP2) in Kaposi's sarcoma correlates with higher tumor stage and extracutaneous involvement but is not directly related to p27(KIP1) down-regulation. Mod Pathol 15:1227-35 (2002) doi:10.1097/01.MP.0000036589.99516.D6
